Compound: Isoleucine
KEGG compound C16434

Properties:
Formula: C6H13NO2
Exact mass: 131.0946
Mol weight: 131.17

Cross-references:
CAS: 443-79-8
PubChem: 47205731
ChEBI: 38264
NIKKAJI: J44.438C
